MNXR157143: Exchange of ThrGlnGlu

Reaction: Threonyl-Glutaminyl-Glutamate (MNXM744909) [side 1] = Threonyl-Glutaminyl-Glutamate (MNXM744909) [side 2]
Mass and charge balanced. Transport between compartments.

The same reaction in each source database:
- BiGG EX_thrglnglu_e (Exchange of ThrGlnGlu): Threonyl-Glutaminyl-Glutamate [model boundary] = Threonyl-Glutaminyl-Glutamate [extracellular]
